ARHGEF5 (Rho guanine nucleotide exchange factor (GEF) 5)
Signalling relations curated in SPIKE. Organism: Homo sapiens.

- Member of: ARHGEFs (family)
- Interacts with: SFN [PMID 15778465]; RHOA (Y2H) [PMID 17145710]